Published model iMP429_fixed: Galactose metabolism
Organism: an organism that the file does not name
2 reactions and 2 genes.
The model file names no subsystems; reactions are grouped by the subsystem or pathway that their identifiers have in BiGG, VMH, KEGG or MetaCyc, so a group may be only a fragment of its pathway.

- alpha-D-Galactose 1-phosphate + proton + UTP <=> Diphosphate + UDPgalactose in the cytosol. galactose 1 phosphate uridylyltransferase (EC 2.7.7.10, 2.7.7.64), encoded by stu1401.
- D-Glucose 1-phosphate + proton + UTP <=> Diphosphate + UDPglucose in the cytosol. UTP glucose 1 phosphate uridylyltransferase, encoded by stu1833.